FMP16 (SGD:S000002477)
Organism: Saccharomyces cerevisiae S288C
Type: Gene Ontology causal activity model

Annotated activities:
- FMP16 has no recorded biological process [no data found: GO_REF:0000015]
- FMP16 has no recorded molecular function [no data found: GO_REF:0000015]
Other statements:
- FMP16 (located in mitochondrion) [high throughput direct assay: PMID 14576278]